Sulphuretin
KEGG compound C08730
Also called: Sulfuretin

## Properties
* Formula: C15H10O5
* Exact mass: 270.0528
* Mol weight: 270.24

## Classification
* Lipids > PK  Polyketides > PK12 Flavonoids > PK1213 Aurone flavonoids

## Cross-references
* CAS: 120-05-8
* PubChem: 10923
* ChEBI: 9355
* LIPIDMAPS: LMPK12130008
* KNApSAcK: C00008026
* NIKKAJI: J248.702K
